Reaction: (3R)-3-Hydroxyoctadecanoyl-[acyl-carrier protein] <=> (2E)-Octadecenoyl-[acp] + H2O
KEGG reaction R07764

[Equation]
(3R)-3-Hydroxyoctadecanoyl-[acyl-carrier protein] <=> (2E)-Octadecenoyl-[acp] + H2O

[Compounds]
  H2O (C00001, H2O)
  (3R)-3-Hydroxyoctadecanoyl-[acyl-carrier protein] (C16220, C18H35O2SR)
  (2E)-Octadecenoyl-[acp] (C16221, C18H33OSR)

[Substrate-product pairs]
  (3R)-3-Hydroxyoctadecanoyl-[acyl-carrier protein] / (2E)-Octadecenoyl-[acp] (RC01095)

[Pathways]
  Fatty acid biosynthesis (map00061)
  Metabolic pathways (map01100)
  Fatty acid metabolism (map01212)

[Enzymes]
  (EC 2.3.1.-)
  (EC 4.2.1.-)

[Orthologs]
  3-hydroxyacyl-[acyl-carrier-protein] dehydratase (fabZ, K02372): Arabidopsis AT2G22230, AT5G10160; E. coli fabZ
  fatty acid synthase, bacteria type (fas, K11533)
